MNXR123559: cis,cis-delta7,25-3-oxo-C44:2-[acyl-carrier protein] reductase

Reaction: a cis,cis-delta7,25-3-hydroxyC44:2-[acp] + NADP(+) = a cis,cis-delta7,25-3-oxo-C44:2-[acp] + H(+) + NADPH
Mass and charge balanced.
EC numbers: 1.1.1.100 (3-oxoacyl-[acyl-carrier-protein] reductase); 1.1.1.M9

The same reaction in each source database:
- MetaCyc RXN1G-384 (cis,cis-delta7,25-3-oxo-C44:2-[acyl-carrier protein] reductase): a cis,cis-delta7,25-3-hydroxyC44:2-[acp] + NADP+ <= a cis,cis-delta7,25-3-oxo-C44:2-[acp] + NADPH + H+
- ModelSEED rxn26643 (cis,cis-delta7,25-3-oxo-C44:2-[acyl-carrier protein] reductase; RXN1G-384.c): NADPH + H+ + a cis,cis-delta7,25-3-oxo-C44:2-[acp] = NADP + a cis,cis-delta7,25-3-hydroxyC44:2-[acp]
- ModelSEED rxn38619 (cis,cis-delta7,25-3-oxo-C44:2-[acyl-carrier protein] reductase; RXN1G-384.d): NADPH + H+ + a cis,cis-delta7,25-3-oxo-C44:2-[acp] = NADP + a cis,cis-delta7,25-3-hydroxyC44:2-[acp]
- ModelSEED rxn38620 (cis,cis-delta7,25-3-oxo-C44:2-[acyl-carrier protein] reductase; RXN1G-384.m): NADPH + H+ + a cis,cis-delta7,25-3-oxo-C44:2-[acp] = NADP + a cis,cis-delta7,25-3-hydroxyC44:2-[acp]
- ModelSEED rxn38621 (cis,cis-delta7,25-3-oxo-C44:2-[acyl-carrier protein] reductase; RXN1G-384.n): NADPH + H+ + a cis,cis-delta7,25-3-oxo-C44:2-[acp] = NADP + a cis,cis-delta7,25-3-hydroxyC44:2-[acp]
